Regulon: LiuR regulon
Organism: Marinobacter aqueolei
Source: RegPrecise 3
Regulator type: Transcription factor
Regulation mode: repressor
Size: 9 genes in 4 operons
Method: comparative genomics reconstruction; positions are relative to the first gene's start codon
Biological process: Branched-chain amino acid degradation
Regulator family: MerR
Regulator locus tag: Maqu_2120
Regulog: LiuR - Oceanospirillales/Alteromonadales

Regulated operons:
Operon ldh
  Site: GTTGACGTTCACGTAAAC at -172 (score 5.8)
  ldh (Maqu_2878): Leucine dehydrogenase (EC 1.4.1.9)
Operon bkdA1-bkdA2-bkdB
  Site: GTTTACGTTAAGGTAAAG at -130 (score 6.2)
  bkdA1 (Maqu_1382): Branched-chain alpha-keto acid dehydrogenase, E1 component, alpha subunit (EC 1.2.4.4)
  bkdA2 (Maqu_1381): Branched-chain alpha-keto acid dehydrogenase, E1 component, beta subunit (EC 1.2.4.4)
  bkdB (Maqu_1380): Dihydrolipoamide acyltransferase component of branched-chain alpa-keto acid dehydrogenase complex (EC 2.3.1.168)
Operon ivdG-acdH-ivdA
  Sites: GTTAAAGTTTACGTAAAC at -89 (score 5.2); GTTTACGTAAACGTAAAG at -83 (score 6.3)
  ivdG (Maqu_2119): 3-hydroxyacyl-CoA dehydrogenase [isoleucine degradation] (EC 1.1.1.35)
  acdH (Maqu_2118): Acyl-CoA dehydrogenase, short-chain specific (EC 1.3.99.2)
  ivdA (Maqu_2117): 3-ketoacyl-CoA thiolase [isoleucine degradation] (EC 2.3.1.16)
Operon liuR-liuA
  Sites: CTTTACGTTTACGTAAAC at -52 (score 6.3); GTTTACGTAAACTTTAAC at -46 (score 5.2)
  liuR (Maqu_2120): Predicted transcriptional regulator LiuR of leucine degradation pathway, MerR family
  liuA (Maqu_2121): Isovaleryl-CoA dehydrogenase (EC 1.3.99.10); Acyl-CoA dehydrogenase, short-chain specific (EC 1.3.99.2)
